lpd, dihydrolipoyl dehydrogenase; E3 component of pyruvate and 2-oxoglutarate dehydrogenases complexes; glycine cleavage system L protein; dihydrolipoamide dehydrogenase (Escherichia coli K-12)
============================================================

Lipid-related gene in the LIPID MAPS Proteome Database (LMP007630). Gene ID 944854. UniProt P0A9P0.

Synonyms: ECK0115; JW0112; dhl; lpdA
Summary: Holoenzyme is AceE(24)+AceF(24)+Lpd(12). [More information is available at EcoGene: EG10543]. Lipoamide dehydrogenase is the E3 component of three multicomponent enzyme complexes: FRAME: [More information is available at EcoCyc: EG10543].
Catalytic Activity: Protein N(6)-(dihydrolipoyl)lysine + NAD(+) = protein N(6)-(lipoyl)lysine + NADH.
Cofactor: Name=FAD; Xref=ChEBI:CHEBI:57692; Evidence={ECO:0000250}; Note=Binds 1 FAD per subunit. {ECO:0000250};
Function: Lipoamide dehydrogenase is a component of the glycine cleavage system as well as of the alpha-ketoacid dehydrogenase complexes.
Similarity: Belongs to the class-I pyridine nucleotide-disulfide oxidoreductase family. {ECO:0000305}.
Subcellular Location: Cytoplasm {ECO:0000269 PubMed:16079137}. Cell inner membrane {ECO:0000269 PubMed:16079137}; Peripheral membrane protein {ECO:0000269 PubMed:16079137}.
Subunit: Homodimer.
KEGG pathways: Biosynthesis of secondary metabolites; Carbon metabolism; Citrate cycle (TCA cycle); Citrate cycle (TCA cycle, Krebs cycle); Citrate cycle, second carbon oxidation, 2-oxoglutarate => oxaloacetate; Glycine, serine and threonine metabolism; Glycolysis / Gluconeogenesis; Metabolic pathways; Microbial metabolism in diverse environments; Pyruvate metabolism; Pyruvate oxidation, pyruvate => acetyl-CoA; Valine, leucine and isoleucine degradation
BioCyc pathways: 2-oxoglutarate decarboxylation to succinyl-CoA; acetyl-CoA biosynthesis (from pyruvate); folate transformations I; folate transformations II (plants); formylTHF biosynthesis; formylTHF biosynthesis I; glycine biosynthesis II; glycine cleavage; photosynthetic 3-hydroxybutyrate biosynthesis; pyruvate decarboxylation to acetyl CoA; pyruvate fermentation to acetate II; pyruvate fermentation to acetate and lactate I; respiration (anaerobic)
GO function: dihydrolipoyl dehydrogenase activity (IDA); disulfide oxidoreductase activity (IDA); flavin adenine dinucleotide binding (IDA); identical protein binding (IPI); zinc ion binding (IDA)
GO process: 2-oxoglutarate metabolic process (IMP); cell redox homeostasis (IEA); glycine decarboxylation via glycine cleavage system (IMP); glycolytic process (IEA); oxidation-reduction process (IDA); pyruvate metabolic process (IDA); response to oxidative stress (IMP)
GO component: cytoplasm (IDA); cytosol (IDA); membrane (IDA); plasma membrane (IEA)
Domains: Dihydrolipoamide dehydrogenase; FAD-dependent pyridine nucleotide-disulphide oxidoreductase; FAD/NAD-linked reductase, dimerisation domain; Pyridine nucleotide-disulphide oxidoreductase, FAD/NAD(P)-binding domain; Pyridine nucleotide-disulphide oxidoreductase, NAD-binding domain; Pyridine nucleotide-disulphide oxidoreductase, class I, active site; Pyridine nucleotide-disulphide oxidoreductase, dimerisation domain